Target: AATF
Organism: Homo sapiens
Identifier: Q9NY61
Protein name: Protein AATF

Regulation collected from pathway and interaction resources:
1. MAPKAPK2 (MAP kinase-activated protein kinase 2) activates AATF [PhosphoSite, REACH, SIGNOR, Sparser, iPTMnet; PMID 22909821, 26119506, 32587828]
2. ATM (Serine-protein kinase ATM) activates AATF [HPRD, PhosphoSite, SIGNOR, SPIKE, iPTMnet; PMID 17157788, 17145710]
3. CHEK2 (Serine/threonine-protein kinase Chk2) activates AATF [HPRD, HPRD-phos, IntAct, PhosphoSite, SIGNOR, SPIKE, iPTMnet; PMID 17157788, 17145710]
4. DAPK3 (Death-associated protein kinase 3) acts on AATF [HPRD, PhosphoPoint; PMID 10580117]
5. HIPK2 (Homeodomain-interacting protein kinase 2) inhibits AATF [SIGNOR; PMID 25210797]
6. Signalling regulators without a cited paper, each activates AATF: SUCLA2 [Wang]
7. CTNNB1 (Catenin beta-1) represses transcription of AATF [TFactS; PMID 16959035]
8. Phosphorylation at Ser141 by CHEK2 [HPRD, KEA; PMID 17157788]
9. Phosphorylation at Ser143 by CHEK2 [PhosphoSite, SIGNOR; PMID 17157788]
10. Phosphorylation at Ser155 by CSNK2A1 [PhosphoSite]
11. Phosphorylation at Ser189 by ATM [PhosphoSite, SIGNOR; PMID 17157788]
12. Phosphorylation at Ser288 by CSNK2A1 [PhosphoSite]
13. Phosphorylation at Ser320 by CSNK2A1 [PhosphoSite]
14. Phosphorylation at Ser321 by CSNK2A1 [PhosphoSite]
15. Phosphorylation at Thr366 by MAPKAPK2 [PhosphoSite, REACH, SIGNOR, Sparser; PMID 22909821, 26119506, 32587828]
16. Phosphorylation at Ser477 by CHEK2 [PhosphoSite, SIGNOR; PMID 17157788]
17. Phosphorylation at Ser510 by CHEK2 [PhosphoSite, SIGNOR; PMID 17157788]
18. Binding partners, no direction known: ATR [HPRD, SPIKE; PMID 17157788, 17145710]; CHEK1 [HPRD, SPIKE; PMID 17157788, 17145710]; DAZAP2 [HPRD, SPIKE; PMID 16189514, 16713569]; LDOC1 [HPRD, SPIKE; PMID 16189514]; MAPT [HPRD, Lit-BM-17, SPIKE; PMID 14697667]; MPHOSPH6 [HPRD, SPIKE; PMID 15231747, 16189514]; NGDN [HINT, IntAct; PMID 33961781, 35271311, 25416956, 30021884]; PALS2 [HPRD, SPIKE; PMID 15231747]; PIN1 [InnateDB, LMPID; PMID 17468107]; POLR2J [HPRD, Lit-BM-17, SPIKE; PMID 10783144]; RB1 [HINT, HPRD, Lit-BM-17, SPIKE; PMID 10783144, 12450794, 16189514]; RBBP8 [Lit-BM-17, SPIKE; PMID 10783144, 16189514]; RELA [HPRD, SPIKE; PMID 17157788, 17145710]; SP1 [HPRD, SPIKE; PMID 12847090]

Intercellular roles and location: intracellular